Pathway figure: Key IFN signaling pathway targets disrupted by HBV components
Paper: Mechanisms underlying the compromised clinical efficacy of interferon in clearing HBV. Zhuoyan Lei, et al. Virol J. 2024;21(NA). PMC11619119, F2
Possible Homo sapiens genes, matched automatically to the figure's text: IFNAR1, IFNAR2, TLR4, MYD88, TRAF3, ZBP1, MAVS, TBK1, IRF7, IRF3, TLR3, TLR7, TLR8, SOCS3, IRAK1, IRAK4, SOCS1, JAK1, TYK2, SP1, SP3, SP2, STAT1, STAT2, MX1, MX2, IFIT1, ISG15, RNASEL

Caption: The key IFN signaling pathway targets disrupted by HBV components. The figure depicts the type I interferon (IFN) pathway, illustrating both the induction of IFN expression and the downstream antiviral effects. Key components include TLRs (TLR3, TLR7/8, TLR9), RLRs (RIG-I, MDA5), and cytosolic DNA sensors (DAI/ZBP1, STING) that recognize viral nucleic acids and activate signaling pathways leading to IFN production. IFN signaling through IFNAR1/2 activates JAK1 and TYK2, which phosphorylate STAT1 and STAT2. Phosphorylated STAT1 and STAT2 form a complex with IRF9, translocating to the nucleus and binding to ISRE, activating ISG expression. HBV evasion mechanisms, such as HBx, HBsAg, and SP1/2/3, inhibit various aspects of the IFN pathway. ISGs, including MX1/2, OAS1-3, IFIT1, ISG15, ISG20, RNASEL, and Viperin, are induced by IFN signaling. SOCS1 and SOCS3 are induced by IFN signaling and negatively regulate JAK-STAT signaling
